Pathway: AMP biosynthesis via salvage pathway
Organism: Bacillus licheniformis (strain ATCC 14580 / DSM 13 / JCM 2505 / CCUG 7422 / NBRC 12200 / NCIMB 9375 / NCTC 10341 / NRRL NRS-1264 / Gibson 46)

Class: Purine metabolism

Sub-pathway: AMP from ADP
Step 1 of 1: Adenylate kinase, gene adk (BLi00154), UniProt P35140, EC 2.7.4.3
  AMP + ATP = 2 ADP [RHEA:12973]
  Location: Cytoplasm
  Evidence for the pathway: by sequence model

Sub-pathway: AMP from adenine
Step 1 of 1: Adenine phosphoribosyltransferase, gene apt (BLi02888), UniProt Q65GQ8, EC 2.4.2.7
  AMP + diphosphate = 5-phospho-alpha-D-ribose 1-diphosphate + adenine [RHEA:16609]
  Location: Cytoplasm
  Function: Catalyzes a salvage reaction resulting in the formation of AMP, that is energically less costly than de novo synthesis.
  Evidence for the pathway: by sequence model
